Regulon: SO0072 regulon
Organism: Shewanella sp W3-18-1
Source: RegPrecise 3
Regulator type: Transcription factor
Regulation mode: repressor
Size: 7 genes in 2 operons
Method: comparative genomics reconstruction; positions are relative to the first gene's start codon
Biological process: Hypothetical ABC transporter
Regulator family: GntR/Others
Regulator locus tag: Sputw3181_4020
Regulog: SO0072 - Shewanellaceae

Regulated operons:
- SO0072-SO0073-SO0074. Site: TGTATCAATGTATTAATACA at -34 (score 7.1). Genes: SO0072 (Sputw3181_4020): Transcriptional regulator, GntR family, YtrA subfamily; SO0073 (Sputw3181_4019): ABC transporter, ATP-binding protein; SO0074 (Sputw3181_4018): ABC transporter permease protein.
- PF00561-COG4555-COG1668-SO0068. Site: TGTATTAATACATTGATACA at -79 (score 7.1). Genes: PF00561 (Sputw3181_4021): Hydrolase, alpha/beta hydrolase fold family; COG4555 (Sputw3181_4022): Putative ABC-type Na+ transport system, ATPase component; COG1668 (Sputw3181_4023): Predicted ABC-type Na+ efflux pump, permease component; SO0068 (Sputw3181_4024): hypothetical protein.
